# MKNK1 (MAPK interacting serine/threonine kinase 1)

Organism: Homo sapiens
Source: iPTMnet

Substrates (phosphorylation sites) (3):
- SPRY2 (sprouty RTK signaling antagonist 2): S112 (SIGNOR); S121 (SIGNOR); PMID 19864419
- PLA2G4A (phospholipase A2 group IVA): S727 (HPRD); S727 (SIGNOR); PMID 10978317, 16964243, 18212344, 18669648, 19664994, 20068231
- EIF4E (eukaryotic translation initiation factor 4E): S209 (HPRD); S209 (RLIMS-P); S209 (SIGNOR); PMID 9155017, 9878069, 20722422, 17724079
